MNXR192556: Aspartate aminotransferase, chloroplast

Reaction: L-aspartate (MNXM1364497) + 2-oxoglutarate (MNXM1368744) = oxaloacetate (MNXM46) + L-glutamate (MNXM741173)
Mass and charge balanced.
EC numbers: 2.6.1.1 (aspartate transaminase); 2.6.1.19 (4-aminobutyrate--2-oxoglutarate transaminase); 2.6.1.42 (branched-chain-amino-acid transaminase); 2.6.1.5 (tyrosine transaminase); 2.6.1.57 (aromatic-amino-acid transaminase)

The same reaction in each source database:
- BiGG ASPATh (Aspartate aminotransferase, chloroplast): L-Glutamate + Oxaloacetate = 2-Oxoglutarate + L-Aspartate
- BiGG ASPTA (Aspartate transaminase): L-Glutamate + Oxaloacetate = 2-Oxoglutarate + L-Aspartate
- BiGG ASPTAm (Aspartate transaminase): L-Glutamate + Oxaloacetate = 2-Oxoglutarate + L-Aspartate
- BiGG ASPTAp (Aspartate transaminase peroxisomal): L-Glutamate + Oxaloacetate = 2-Oxoglutarate + L-Aspartate
- KEGG R00355 (L-aspartate:2-oxoglutarate aminotransferase): L-Aspartate + 2-Oxoglutarate <=> Oxaloacetate + L-Glutamate
- MetaCyc ASPAMINOTRANS-RXN: L-aspartate + 2-oxoglutarate <=> oxaloacetate + L-glutamate
- MetaCyc RXN-13697: L-aspartate + 2-oxoglutarate <=> oxaloacetate + L-glutamate
- Rhea 21824: L-aspartate + 2-oxoglutarate = oxaloacetate + L-glutamate
- SABIO-RK 825: L-Aspartate + 2-Oxoglutarate = L-Glutamate + Oxaloacetate
- ModelSEED rxn00260 (L-Aspartate:2-oxoglutarate aminotransferase; 2-oxoglutarate-glutamate aminotransferase; AAT; AST; AspT; Aspartate aminotransferase; GOT (enzyme); Glutamic--aspartic transaminase; Glutamic--oxaloacetic transaminase; L-aspartate transaminase; L-aspartate-2-ketoglutarate aminotransferase; L-aspartate-2-oxoglutarate aminotransferase; L-aspartate-2-oxoglutarate-transaminase; L-aspartate-alpha-ketoglutarate transaminase; L-aspartate:2-oxoglutarate aminotransferase; L-aspartic aminotransferase; R00355; Transaminase A; aspartate alpha-ketoglutarate transaminase; aspartate aminotransferase; aspartate transaminase; aspartate-2-oxoglutarate transaminase; aspartate:2-oxoglutarate aminotransferase; aspartatetransaminase; aspartic acid aminotransferase; aspartic aminotransferase; aspartyl aminotransferase; glutamate oxaloacetate transaminase; glutamate-oxalacetate aminotransferase; glutamate-oxalate transaminase; glutamic oxalic transaminase; glutamic-aspartic aminotransferase; glutamic-aspartic transaminase; glutamic-oxalacetic transaminase; glutamic-oxaloacetic transaminase; oxaloacetate transferase; oxaloacetate-aspartate aminotransferase; transaminase A): 2-Oxoglutarate + L-Aspartate = L-Glutamate + Oxaloacetate
- ModelSEED rxn27719 (glutamic-aspartic aminotransferase; 2-oxoglutarate-glutamate aminotransferase; AAT; ASPAMINOTRANS-RXN.d; AST; AspT; Aspartate aminotransferase; GOT (enzyme); Glutamic--aspartic transaminase; Glutamic--oxaloacetic transaminase; L-Aspartate:2-oxoglutarate aminotransferase; L-aspartate transaminase; L-aspartate-2-ketoglutarate aminotransferase; L-aspartate-2-oxoglutarate aminotransferase; L-aspartate-2-oxoglutarate-transaminase; L-aspartate-alpha-ketoglutarate transaminase; L-aspartate:2-oxoglutarate aminotransferase; L-aspartic aminotransferase; Transaminase A; aspartate alpha-ketoglutarate transaminase; aspartate aminotransferase; aspartate transaminase; aspartate-2-oxoglutarate transaminase; aspartate:2-oxoglutarate aminotransferase; aspartatetransaminase; aspartic acid aminotransferase; aspartic aminotransferase; aspartyl aminotransferase; glutamate oxaloacetate transaminase; glutamate-oxalacetate aminotransferase; glutamate-oxalate transaminase; glutamic oxalic transaminase; glutamic-aspartic transaminase; glutamic-oxalacetic transaminase; glutamic-oxaloacetic transaminase; oxaloacetate transferase; oxaloacetate-aspartate aminotransferase; transaminase A): 2-Oxoglutarate + L-Aspartate = L-Glutamate + Oxaloacetate
- ModelSEED rxn27720 (glutamic-aspartic aminotransferase; 2-oxoglutarate-glutamate aminotransferase; AAT; ASPAMINOTRANS-RXN.m; AST; AspT; Aspartate aminotransferase; GOT (enzyme); Glutamic--aspartic transaminase; Glutamic--oxaloacetic transaminase; L-Aspartate:2-oxoglutarate aminotransferase; L-aspartate transaminase; L-aspartate-2-ketoglutarate aminotransferase; L-aspartate-2-oxoglutarate aminotransferase; L-aspartate-2-oxoglutarate-transaminase; L-aspartate-alpha-ketoglutarate transaminase; L-aspartate:2-oxoglutarate aminotransferase; L-aspartic aminotransferase; Transaminase A; aspartate alpha-ketoglutarate transaminase; aspartate aminotransferase; aspartate transaminase; aspartate-2-oxoglutarate transaminase; aspartate:2-oxoglutarate aminotransferase; aspartatetransaminase; aspartic acid aminotransferase; aspartic aminotransferase; aspartyl aminotransferase; glutamate oxaloacetate transaminase; glutamate-oxalacetate aminotransferase; glutamate-oxalate transaminase; glutamic oxalic transaminase; glutamic-aspartic transaminase; glutamic-oxalacetic transaminase; glutamic-oxaloacetic transaminase; oxaloacetate transferase; oxaloacetate-aspartate aminotransferase; transaminase A): 2-Oxoglutarate + L-Aspartate = L-Glutamate + Oxaloacetate
- ModelSEED rxn30355 (aspartate transaminase, peroxisomal; 2-oxoglutarate-glutamate aminotransferase; AAT; ASPTAp; AST; AspT; Aspartate aminotransferase; GOT (enzyme); Glutamic--aspartic transaminase; Glutamic--oxaloacetic transaminase; L-Aspartate:2-oxoglutarate aminotransferase; L-aspartate transaminase; L-aspartate-2-ketoglutarate aminotransferase; L-aspartate-2-oxoglutarate aminotransferase; L-aspartate-2-oxoglutarate-transaminase; L-aspartate-alpha-ketoglutarate transaminase; L-aspartate:2-oxoglutarate aminotransferase; L-aspartic aminotransferase; Transaminase A; aspartate alpha-ketoglutarate transaminase; aspartate aminotransferase; aspartate transaminase; aspartate-2-oxoglutarate transaminase; aspartate:2-oxoglutarate aminotransferase; aspartatetransaminase; aspartic acid aminotransferase; aspartic aminotransferase; aspartyl aminotransferase; glutamate oxaloacetate transaminase; glutamate-oxalacetate aminotransferase; glutamate-oxalate transaminase; glutamic oxalic transaminase; glutamic-aspartic aminotransferase; glutamic-aspartic transaminase; glutamic-oxalacetic transaminase; glutamic-oxaloacetic transaminase; oxaloacetate transferase; oxaloacetate-aspartate aminotransferase; transaminase A): 2-Oxoglutarate + L-Aspartate = L-Glutamate + Oxaloacetate
- VMH ASPTA: 2-Oxoglutarate + L-aspartate => L-glutamate + Oxaloacetate
- VMH ASPTAm: 2-Oxoglutarate + L-aspartate => L-glutamate + Oxaloacetate
